MNXR194308: reaction in the MetaNetX namespace

Reaction: 2-(methylsulfanyl)acetyl-CoA + butan-1-ol = butyl 2-(methylsulfanyl)acetate + CoA
Mass and charge balanced.

The same reaction in each source database:
- Rhea 64672: 2-(methylsulfanyl)acetyl-CoA + butan-1-ol = butyl 2-(methylsulfanyl)acetate + CoA
